Sarma2012 - Interaction topologies of MAPK cascade (M1_K2_PSEQ) (BioModels MODEL1204280021)

Publication: PMID 22748295

Sarma2012 - Interaction topologies of MAPK cascade (M1_K2_PSEQ)
The paper presents the various interaction topologies between the kinases and phosphatases of MAPK cascade. They are represented as M1, M2, M3 and M4. The kinases of the cascades are MKKK, MKK and MK, and Phos1, Phos2 and Phos3 are phosphatases of the system. All three kinases in a M1 type network have specific phosphatases Phos1, Phos2 and Phos3 for the dephosphorylation process. In a M2 type system, kinases MKKK and MKK are dephosphorylated by Phos1 and MK is dephosphorylated by Phos2. The architecture of system like M3 is such that MKKK gets dephosphorylated by Phos1, whereas Phos2 dephosphorylates both MKK and MK. Finally, the MAPK cascade exhibiting more complex design of interaction such as M4 is such that MKKK and MKK are dephosphorylated by Phos1 whereas MKK and MK are dephosphorylated by Phos2. In addition, as it is plausible that the kinases can sequester their respective phosphatases by binding to them, this is considered in the design of the systems (PSEQ-sequestrated system; USEQ-Unsequestrated system). The robustness of different interaction designs of the systems is checked, considering both MichaelisMenten type kinetics (K1) and elementary mass action kinetics (K2). In the living systems, the MAPK cascade transmit both short and long duration signals where short duration signals trigger proliferation and long duration signals trigger cell differentiation. These signal variants are considered to interpret the systems behaviour. It is also tested how the robustness and signal response behaviour of K2 models are affected when K2 assumes quasi steady state (QSS). The combinations of the above variants resulted in 40 models (MODEL1204280001-40). All these 40 models are available from BioModels Database .
Models that correspond to type M4 with mass-action kinetics K2, in four condition 1) USEQ [ MODEL1204280020 - M4_K2_USEQ], 2) PSEQ [ MODEL1204280024 - M4_K2_PSEQ], 3) QSS_USEQ [ MODEL1204280036 - M4_K2_QSS_USEQ] and 4) QSS_PSEQ [ MODEL1204280040 - M4_K2_QSS_PSEQ] are available from the curated branch. The remaining 36 models can be accessed from the non-curated branch.
This model [ MODEL1204280021 - M1_K2_PSEQ] correspond to type M1 with mass action kinetics K2, in PSEQ (sequestrated ) condition. This model can accessed from the non-curated branch of BioModels Database .
This model is described in the article:
Different designs of kinase-phosphatase interactions and phosphatase sequestration shapes the robustness and signal flow in the MAPK cascade.
Sarma U, Ghosh I.
BMC Syst Biol. 2012 Jul 2;6(1):82.
Abstract:
ABSTRACT:
BACKGROUND: The three layer mitogen activated protein kinase (MAPK) signaling cascade exhibits different designs of interactions between its kinases and phosphatases. While the sequential interactions between the three kinases of the cascade are tightly preserved, the phosphatases of the cascade, such as MKP3 and PP2A, exhibit relatively diverse interactions with their substrate kinases. Additionally, the kinases of the MAPK cascade can also sequester their phosphatases. Thus, each topologically distinct interaction design of kinases and phosphatases could exhibit unique signal processing characteristics, and the presence of phosphatase sequestration may lead to further fine tuning of the propagated signal. RESULTS:
We have built four models of the MAPK cascade, each model with identical kinase-kinase interactions but unique kinases-phosphatases interactions. Our simulations unravelled that MAPK cascade's robustness to external perturbations is a function of nature of interaction between its kinases and phosphatases. The cascade's output robustness was enhanced when phosphatases were sequestrated by their target kinases. We uncovered a novel implicit/hidden negative feedback loop from the phosphatase MKP3 to its upstream kinase Raf-1, in a cascade resembling the B cell MAPK cascade. Notably, strength of the feedback loop was reciprocal to the strength of phosphatases' sequestration and stronger sequestration abolished the feedback loop completely. An experimental method to verify the presence of the feedback loop is also proposed. We further showed, when the models were activated by transient signal, memory (total time taken by the cascade output to reach its unstimulated level after removal of signal) of a cascade was determined by the specific designs of interaction among its kinases and phosphatases. CONCLUSIONS:
Differences in interaction designs among the kinases and phosphatases can differentially shape the robustness and signal response behaviour of the MAPK cascade and phosphatase sequestration dramatically enhances the robustness to perturbations in each of the cascade. An implicit negative feedback loop was uncovered from our analysis and we found that strength of the negative feedback loop is reciprocally related to the strength of phosphatase sequestration. Duration of output phosphorylation in response to a transient signal was also found to be determined by the individual cascade's kinase-phosphatase interaction design.

Compartments: compartment (size 1)

Species
- MK: symbol species_1; initial 1200
- MKK-PP: symbol species_2; initial 0
- MK_MKK-PP: symbol species_3; initial 0
- MK-P: symbol species_4; initial 0
- MK-P_MKK-PP: symbol species_5; initial 0
- MK-PP: symbol species_6; initial 0
- MKK: symbol species_7; initial 1200
- MKKK-P: symbol species_8; initial 0
- MKK_MKKK-P: symbol species_9; initial 0
- MKK-P: symbol species_10; initial 0
- MKK-P_MKKK-P: symbol species_11; initial 0
- MKK-PP_P2: symbol species_12; initial 0
- P2: symbol species_13; initial 100
- MK-PP_P3: symbol species_14; initial 0
- P3: symbol species_15; initial 200
- MK-P_P3: symbol species_16; initial 0
- MK_P3: symbol species_17; initial 0
- MKK-P_P2: symbol species_18; initial 0
- MKK_P2: symbol species_19; initial 0
- MKKK: symbol species_20; initial 300
- MKKK_Sig: symbol species_21; initial 0
- Sig: symbol species_22; initial 10
- MKKK-P_P1: symbol species_23; initial 0
- P1: symbol species_24; initial 100
- MKKK_P1: symbol species_25; initial 0

Reactions
1. 15: MK + MKK-PP <=> MK_MKK-PP
   modifiers: MK, MKK-PP, MK_MKK-PP
   rate = compartment_1 * (k1 * species_1 * species_2 - k2 * species_3)
   with k1 = 0.02, k2 = 1
2. 16: MK_MKK-PP => MK-P + MKK-PP
   modifier: MK_MKK-PP
   rate = compartment_1 * k1 * species_3
   with k1 = 0.01
3. 17: MK-P + MKK-PP <=> MK-P_MKK-PP
   modifiers: MK-P, MKK-PP, MK-P_MKK-PP
   rate = compartment_1 * (k1 * species_4 * species_2 - k2 * species_5)
   with k1 = 0.032, k2 = 1
4. 18: MK-P_MKK-PP => MK-PP + MKK-PP
   modifier: MK-P_MKK-PP
   rate = compartment_1 * k1 * species_5
   with k1 = 15
5. 19: MK-PP + P3 <=> MK-PP_P3
   modifiers: MK-PP, P3, MK-PP_P3
   rate = compartment_1 * (k1 * species_6 * species_15 - k2 * species_14)
   with k1 = 0.045, k2 = 1
6. 20: MK-PP_P3 => MK-P + P3
   modifier: MK-PP_P3
   rate = compartment_1 * k1 * species_14
   with k1 = 0.092
7. 21: MK-P + P3 <=> MK-P_P3
   modifiers: MK-P, P3, MK-P_P3
   rate = compartment_1 * (k1 * species_4 * species_15 - k2 * species_16)
   with k1 = 0.01, k2 = 1
8. 22: MK-P_P3 => MK_P3
   modifier: MK-P_P3
   rate = compartment_1 * k1 * species_16
   with k1 = 0.5
9. 23: MK_P3 <=> MK + P3
   modifiers: MK_P3, MK, P3
   rate = compartment_1 * (k1 * species_17 - k2 * species_1 * species_15)
   with k1 = 0.086, k2 = 0.005
10. 6: MKK + MKKK-P <=> MKK_MKKK-P
   modifiers: MKK, MKKK-P, MKK_MKKK-P
   rate = compartment_1 * (k1 * species_7 * species_8 - k2 * species_9)
   with k1 = 0.02, k2 = 1
11. 7: MKK_MKKK-P => MKK-P + MKKK-P
   modifier: MKK_MKKK-P
   rate = compartment_1 * k1 * species_9
   with k1 = 0.01
12. 8: MKK-P + MKKK-P <=> MKK-P_MKKK-P
   modifiers: MKK-P, MKKK-P, MKK-P_MKKK-P
   rate = compartment_1 * (k1 * species_10 * species_8 - k2 * species_11)
   with k1 = 0.032, k2 = 1
13. 9: MKK-P_MKKK-P => MKK-PP + MKKK-P
   modifier: MKK-P_MKKK-P
   rate = compartment_1 * k1 * species_11
   with k1 = 15
14. 10: MKK-PP + P2 <=> MKK-PP_P2
   modifiers: MKK-PP, P2, MKK-PP_P2
   rate = compartment_1 * (k1 * species_2 * species_13 - k2 * species_12)
   with k1 = 0.045, k2 = 1
15. 11: MKK-PP_P2 => MKK-P + P2
   modifier: MKK-PP_P2
   rate = compartment_1 * k1 * species_12
   with k1 = 0.092
16. 12: MKK-P + P2 <=> MKK-P_P2
   modifiers: MKK-P, P2, MKK-P_P2
   rate = compartment_1 * (k1 * species_10 * species_13 - k2 * species_18)
   with k1 = 0.01, k2 = 1
17. 13: MKK-P_P2 => MKK_P2
   modifier: MKK-P_P2
   rate = compartment_1 * k1 * species_18
   with k1 = 0.5
18. 14: MKK_P2 <=> MKK + P2
   modifiers: MKK_P2, MKK, P2
   rate = compartment_1 * (k1 * species_19 - k2 * species_7 * species_13)
   with k1 = 0.086, k2 = 0.005
19. 1: MKKK + Sig <=> MKKK_Sig
   modifiers: MKKK, Sig, MKKK_Sig
   rate = compartment_1 * (k1 * species_20 * species_22 - k2 * species_21)
   with k1 = 0.02, k2 = 1
20. 2: MKKK_Sig => MKKK-P + Sig
   modifier: MKKK_Sig
   rate = compartment_1 * k1 * species_21
   with k1 = 1
21. 3: MKKK-P + P1 <=> MKKK-P_P1
   modifiers: MKKK-P, P1, MKKK-P_P1
   rate = compartment_1 * (k1 * species_8 * species_24 - k2 * species_23)
   with k1 = 0.02, k2 = 1
22. 4: MKKK-P_P1 => MKKK_P1
   modifier: MKKK-P_P1
   rate = compartment_1 * k1 * species_23
   with k1 = 0.5
23. 5: MKKK_P1 <=> MKKK + P1
   modifiers: MKKK_P1, MKKK, P1
   rate = compartment_1 * (k1 * species_25 - k2 * species_20 * species_24)
   with k1 = 0.086, k2 = 0.005

Parameters
parameter_1 (quantity_1) = 0